Signaling by kinase domain mutants of KIT

Organism: Homo sapiens
Source: Reactome R-HSA-9669933

Parent pathway: Signaling by KIT in disease

Activating mutations in the kinase domain of KIT are found in a small number of cases of AML and melanoma, as well as in myeloproliferative syndromes, mastocytosis and germ cell tumors (Longley et al, 1996; 1999; Nagata et al, 1995; Beghini et al, 2000; Ning et al, 2001; Tian et al, 1999; Kemmer et al, 2004; reviewed in Roskoski, 2018; Meng and Carvajal, 2019). Mutations in the kinase domain and activation loop of KIT (encoded by exons 13, 14 and 17) also arise in gastrointestinal stromal tumors (GIST) as primary mutations (<1%) and as secondary resistance mutations in response to treatment with imatinib (Chen et al, 2004; Serrano et al, 2019; Gajiwala et al, 2008; McLean et al, 2008; reviewed in Antonescu, 2006; Roskoski, 2018; Wu et al, 2019; Corless et al, 2011). Activating kinase mutants of KIT are constitutively active in the absence of ligand and can be tyrosine phosphorylated in the absence of dimerization (Furitsu et al, 1993; Hirota et al, 1998; Tsujimura et al, 1994).
Evidence (PubMed): 9438854, 22089421, 10660321, 11378569, 17193819, 9990072, 7513208, 29704617, 7479840, 10362788, 15342366, 30707374, 30792533, 19164557, 7691885, 30792534, 16751810, 16373716, 8589724

Steps:

Step 1: Constitutive phosphorylation of kinase domain KIT mutants
Activating kinase domain mutants of KIT are constitutively active in the absence of ligand and can be tyrosine phosphorylated in the absence of dimerization (Furitsu et al, 1993; Hirota et al, 1998; Tsujimura et al, 1994). These mutations, which are encoded in exons 13, 14 and 17, are present at low frequency in AML, myeloma and germ cell tumors, as well as myeloproliferative disorders and mastocytosis, and occur as primary oe secondary resistance mutations in imatinib-treated gastrointestinal stromal tumors (reviewed in Antonescu, 2006; Roskoski, 2018; Corless et al, 2011).
Reaction: kinase domain KIT mutants [plasma membrane] + 7 ATP [cytosol] → 7 ADP [cytosol] + p7Y-kinase domain KIT mutants [plasma membrane]
Catalysed by: kinase domain KIT mutants [plasma membrane], protein tyrosine kinase activity (active unit: kinase domain KIT mutants) (EC 2.7.10.2)
Where:
  kinase domain KIT mutants = any of c-KIT {L-lysine 642 mutated}, c-KIT {L-aspartic acid 816 mutated}, c-KIT {L-asparagine 822 mutated}, c-KIT {L-tyrosine 823 mutated}, c-KIT {L-valine 654 mutated}, c-KIT {L-alanine 829 mutated}
  p7Y-kinase domain KIT mutants = any of c-KIT {L-lysine 642 mutated, O4'-phospho-L-tyrosine at 568, O4'-phospho-L-tyrosine at 570, O4'-phospho-L-tyrosine at 703, O4'-phospho-L-tyrosine at 721, O4'-phospho-L-tyrosine at 730, O4'-phospho-L-tyrosine at 823, O4'-phospho-L-tyrosine at 936}, c-KIT {L-aspartic acid 816 mutated, O4'-phospho-L-tyrosine at 568, O4'-phospho-L-tyrosine at 570, O4'-phospho-L-tyrosine at 703, O4'-phospho-L-tyrosine at 721, O4'-phospho-L-tyrosine at 730, O4'-phospho-L-tyrosine at 823, O4'-phospho-L-tyrosine at 936}, c-KIT {L-asparagine 822 mutated, O4'-phospho-L-tyrosine at 568, O4'-phospho-L-tyrosine at 570, O4'-phospho-L-tyrosine at 703, O4'-phospho-L-tyrosine at 721, O4'-phospho-L-tyrosine at 730, O4'-phospho-L-tyrosine at 823, O4'-phospho-L-tyrosine at 936}, c-KIT {L-tyrosine 823 mutated, O4'-phospho-L-tyrosine at 568, O4'-phospho-L-tyrosine at 570, O4'-phospho-L-tyrosine at 703, O4'-phospho-L-tyrosine at 721, O4'-phospho-L-tyrosine at 730, O4'-phospho-L-tyrosine at 936}, c-KIT {L-valine 654 mutated, O4'-phospho-L-tyrosine at 568, O4'-phospho-L-tyrosine at 570, O4'-phospho-L-tyrosine at 703, O4'-phospho-L-tyrosine at 721, O4'-phospho-L-tyrosine at 730, O4'-phospho-L-tyrosine at 823, O4'-phospho-L-tyrosine at 936}, c-KIT {O4'-phospho-L-tyrosine at 568, O4'-phospho-L-tyrosine at 570, O4'-phospho-L-tyrosine at 703, O4'-phospho-L-tyrosine at 721, O4'-phospho-L-tyrosine at 730, O4'-phospho-L-tyrosine at 823, O4'-phospho-L-tyrosine at 936, L-alanine 829 mutated}
Evidence (PubMed): 9438854, 22089421, 17193819, 7513208, 7691885, 29704617
Leads on, in another pathway, to: KIT mutants bind SFKs (in Signaling by phosphorylated juxtamembrane, extracellular and kinase domain KIT mutants); Phosphorylated KIT mutants bind PI3K (in Signaling by phosphorylated juxtamembrane, extracellular and kinase domain KIT mutants); KIT mutants bind GRB2-SOS (in Signaling by phosphorylated juxtamembrane, extracellular and kinase domain KIT mutants)

Participating genes (1): KIT